4,8,12-trimethyl-1,3,7,11-tridecatetraene (cpd25458) in ModelSEED biochemistry

formula C16H26, charge 0, mass 218.0; SMILES C=C/C=C(\C)CC/C=C(\C)CCC=C(C)C; InChIKey CWLVBFJCJXHUCF-RNPYNJAESA-N

Synonyms: (3E,7E)-4,8,12-trimethyltrideca 1,3,7,11-tetraene; (3E,7E)-4,8,12-trimethyltrideca-1,3,7,11-tetraene; (E,E)-4,8,12-Trimethyltrideca-1,3,7,11-tetraene; 4,8,12-trimethyltrideca-1,3,7,11-tetraene; TMTT

KEGG C20700; MetaCyc CPD-8846; ChEBI 74322

Formed in:
- NADPH + O2 + H+ + (E,E)-geranyllinalool => 2 H2O + NADP + 4,8,12-trimethyl-1,3,7,11-tridecatetraene + 1-buten-3-one (rxn25038)
- O2 + Reduced flavin + (E,E)-geranyllinalool <=> 2 H2O + H+ + Flavin + 4,8,12-trimethyl-1,3,7,11-tridecatetraene + 1-buten-3-one (rxn47038, EC 1.14.14.58)
- O2 + (E,E)-geranyllinalool + reduced [NADPH--hemoprotein reductase] <=> 2 H2O + H+ + 4,8,12-trimethyl-1,3,7,11-tridecatetraene + 1-buten-3-one + oxidized [NADPH--hemoprotein reductase] (rxn48841)